RHEA:42176: (9Z)-tetradecenoyl-CoA + 2 Fe(II)-[cytochrome b5] + O2 + 2 H(+) = (9Z,12Z)-tetradecadienoyl-CoA + 2 Fe(III)-[cytochrome b5] + 2 H2O

Participants:
- (9Z)-tetradecenoyl-CoA [(9Z)-myristoleoyl-CoA(4−)]: CHEBI:65060; formula C35H56N7O17P3S, charge -4; SMILES CCCC/C=C\CCCCCCCC(=O)SCCNC(=O)CCNC(=O)[C@H](O)C(C)(C)COP(=O)([O-])OP(=O)([O-])OC[C@H]1O[C@@H](n2cnc3c(N)ncnc32)[C@H](O)[C@@H]1OP(=O)([O-])[O-]
- O2 [dioxygen]: CHEBI:15379; formula O2, charge 0; SMILES O=O
- 2 x Fe(II)-[cytochrome b5]: GENERIC:10438; reactive part Fe(2+) (CHEBI:29033)
- 2 x H(+) [hydron]: CHEBI:15378; formula H, charge 1; SMILES [H+]
- (9Z,12Z)-tetradecadienoyl-CoA [(9Z,12Z)-tetradecadienoyl-CoA(4−)]: CHEBI:78680; formula C35H54N7O17P3S, charge -4; SMILES C/C=C\C/C=C\CCCCCCCC(=O)SCCNC(=O)CCNC(=O)[C@H](O)C(C)(C)COP(=O)([O-])OP(=O)([O-])OC[C@H]1O[C@@H](n2cnc3c(N)ncnc32)[C@H](O)[C@@H]1OP(=O)([O-])[O-]
- 2 x Fe(III)-[cytochrome b5]: GENERIC:10439; reactive part Fe(3+) (CHEBI:29034)
- 2 x H2O [water]: CHEBI:15377; formula H2O, charge 0; SMILES O
Reaction SMILES (left to right): CCCC/C=C\CCCCCCCC(=O)SCCNC(=O)CCNC(=O)[C@H](O)C(C)(C)COP(=O)([O-])OP(=O)([O-])OC[C@H]1O[C@@H](N2C=NC3=C2N=CN=C3N)[C@H](O)[C@@H]1OP(=O)([O-])[O-].[Fe+2].[Fe+2].O=O.[H+].[H+]>>C/C=C\C/C=C\CCCCCCCC(=O)SCCNC(=O)CCNC(=O)[C@H](O)C(C)(C)COP(=O)([O-])OP(=O)([O-])OC[C@H]1O[C@@H](N2C=NC3=C2N=CN=C3N)[C@H](O)[C@@H]1OP(=O)([O-])[O-].[Fe+3].[Fe+3].[H]O[H].[H]O[H]
Status: approved, chemically balanced.

Enzymes curated in Swiss-Prot (2 proteins, 2 organisms):
- Arabidopsis thaliana (Mouse-ear cress): FAD2, Delta(12)-fatty-acid desaturase (P46313; physiological direction left-to-right; experimental; PMID:22041902)
- Caenorhabditis elegans: fat-2, Delta(12) fatty acid desaturase fat-2 (G5EGA5; physiological direction left-to-right; experimental; PMID:22041902)

Literature: PMID:22041902
